Reaction: acetyl-CoA + (S)-2-hydroxyglutarate = acetate + (R)-2-hydroxyglutaryl-CoA
Mass and charge balanced.

The same reaction in each source database:
- ModelSEED: Acetyl-CoA + (S)-2-Hydroxyglutarate = Acetate + 2-Hydroxyglutaryl-CoA

Names: (E)-Glutaconate CoA-transferase; R04000; glutaconate CoA-transferase
EC numbers: 2.8.3.12 (glutaconate CoA-transferase)
Source identifiers: ModelSEED rxn15439
MetaNetX MNXR173359
